Pathway figure: Curcumin modulates the glycolytic metabolic pathway and has the potential to modulate de novo serine synthesis pathway
Paper: Curcuminoids as Anticancer Drugs: Pleiotropic Effects, Potential for Metabolic Reprogramming and Prospects for the Future. Daniel L. Pouliquen, et al. Pharmaceutics. 2023 Jun;15(6). PMC10303184, F1

Caption: Curcumin modulates the glycolytic metabolic pathway and has the potential to modulate de novo serine synthesis pathway. Blue tiny arrows: decrease of transcript/protein/enzyme activity. Stars: direct binding of curcumin to the target protein
